Left side:
- 1-hexadecanoyl-2-(9Z-octadecenoyl)-sn-glycero-3-phosphate [1-palmitoyl-2-oleoyl-sn-glycero-3-phosphate(2−)]: CHEBI:64839; formula C37H69O8P, charge -2; SMILES CCCCCCCC/C=C\CCCCCCCC(=O)O[C@H](COC(=O)CCCCCCCCCCCCCCC)COP(=O)([O-])[O-]
- H2O [water]: CHEBI:15377; formula H2O, charge 0; SMILES O
Right side:
- 1-hexadecanoyl-sn-glycero-3-phosphate [1-palmitoyl-sn-glycerol 3-phosphate(2−)]: CHEBI:57518; formula C19H37O7P, charge -2; SMILES CCCCCCCCCCCCCCCC(=O)OC[C@@H](O)COP(=O)([O-])[O-]
- (9Z)-octadecenoate [oleate]: CHEBI:30823; formula C18H33O2, charge -1; SMILES CCCCCCCC/C=C\CCCCCCCC(=O)[O-]
- H(+) [hydron]: CHEBI:15378; formula H, charge 1; SMILES [H+]
Reaction SMILES (left to right): [H][C@@](COC(=O)CCCCCCCCCCCCCCC)(COP(=O)([O-])[O-])OC(=O)CCCCCCC/C=C\CCCCCCCC.[H]O[H]>>CCCCCCCCCCCCCCCC(=O)OC[C@@H](O)COP(=O)([O-])[O-].CCCCCCCC/C=C\CCCCCCCC(=O)[O-].[H+]
Status: approved, chemically balanced.

Enzymes curated in Swiss-Prot (4 proteins, 3 organisms):
- Homo sapiens (Human): PLA2G10, Group 10 secretory phospholipase A2 (O15496; physiological direction left-to-right; experimental; PMID:12359733)
- Mus musculus (Mouse): Pla2g4b, Cytosolic phospholipase A2 beta (P0C871; physiological direction left-to-right; experimental; PMID:20705608); Pla2g10, Group 10 secretory phospholipase A2 (Q9QXX3; physiological direction left-to-right; by similarity)
- Rattus norvegicus (Rat): Pla2g10, Group 10 secretory phospholipase A2 (Q9QZT3; physiological direction left-to-right; by similarity)

Literature: PMID:12359733

These participants make up RHEA:63996: 1-hexadecanoyl-2-(9Z-octadecenoyl)-sn-glycero-3-phosphate + H2O = 1-hexadecanoyl-sn-glycero-3-phosphate + (9Z)-octadecenoate + H(+)
